# 8-demethyl-8-aminoriboflavin-5'-phosphate synthase
EC 2.6.1.114
Class: Transferases > Transferring nitrogenous groups > Transaminases
Systematic name: L-glutamate:FMN aminotransferase (oxidizing, decarboxylating)
Also called: rosB (gene name)

Reaction:
  L-glutamate + FMN + O2 + H2O + 3 acceptor = 2-oxoglutarate + 8-amino-8-demethylriboflavin 5'-phosphate + CO2 + 3 reduced acceptor (overall reaction)
  (1a) FMN + O2 = 8-demethyl-8-formylriboflavin 5'-phosphate + H2O
  (1b) 8-demethyl-8-formylriboflavin 5'-phosphate + H2O + acceptor = 8-carboxy-8-demethylriboflavin 5'-phosphate + reduced acceptor
  (1c) L-glutamate + 8-carboxy-8-demethylriboflavin 5'-phosphate + H2O + 2 acceptor = 2-oxoglutarate + 8-amino-8-demethylriboflavin 5'-phosphate + CO2 + 2 reduced acceptor

Reactions in KEGG:
  L-Glutamate + FMN + Oxygen + H2O + 3 Acceptor <=> 2-Oxoglutarate + 8-Amino-8-demethylriboflavin 5'-phosphate + CO2 + 3 Reduced acceptor (R11960)
  FMN + Oxygen <=> 8-Demethyl-8-formylriboflavin 5'-phosphate + H2O (R11961)
  8-Demethyl-8-formylriboflavin 5'-phosphate + H2O + Acceptor <=> 8-Carboxy-8-demethylriboflavin 5'-phosphate + Reduced acceptor (R11962)
  L-Glutamate + 8-Carboxy-8-demethylriboflavin 5'-phosphate + H2O + 2 Acceptor <=> 2-Oxoglutarate + 8-Amino-8-demethylriboflavin 5'-phosphate + CO2 + 2 Reduced acceptor (R11963)

Substrates:
  L-glutamate; FMN; O2; H2O; acceptor; 8-demethyl-8-formylriboflavin 5'-phosphate; 8-carboxy-8-demethylriboflavin 5'-phosphate

Products:
  2-oxoglutarate; 8-amino-8-demethylriboflavin 5'-phosphate; CO2; reduced acceptor; 8-demethyl-8-formylriboflavin 5'-phosphate; H2O; 8-carboxy-8-demethylriboflavin 5'-phosphate

Pathways:
  Biosynthesis of various antibiotics (map00998)
  Metabolic pathways (map01100)
  Biosynthesis of secondary metabolites (map01110)

Comment:
  The enzyme, characterized from the bacterium Streptomyces davawensis, has the activities of an oxidoreductase, a decarboxylase, and an aminotransferase. Its combined actions result in the replacement of a methyl substituent of one of the aromatic rings of FMN by an amino group, a step in the biosynthetic pathway of roseoflavin. The reaction requires thiamine for completion.

Orthologs:
  8-demethyl-8-aminoriboflavin-5'-phosphate synthase (rosB, K22598)

History:
  EC 2.6.1.114 created 2018

References:
  Schwarz J et al. Identification of the Key Enzyme of Roseoflavin Biosynthesis. Angew Chem Int Ed Engl 55:6103-6 (2016) PMID:27062037
  Jhulki I et al. A Remarkable Oxidative Cascade That Replaces the Riboflavin C8 Methyl with an Amino Group during Roseoflavin Biosynthesis. J Am Chem Soc 138:8324-7 (2016) PMID:27331868
  Konjik V et al. The Crystal Structure of RosB: Insights into the Reaction Mechanism of the First  Member of a Family of Flavodoxin-like Enzymes. Angew Chem Int Ed Engl 56:1146-1151 (2017) PMID:27981706
